MNXR164600: reaction in the MetaNetX namespace

Reaction: NADH + O2 + 4beta-formyl-4alpha-methyl-5alpha-cholesta-8-en-3beta-ol = 4beta-carboxy-4alpha-methyl-5alpha-cholesta-8-en-3beta-ol + NAD(+) + H2O
Mass and charge balanced.
Compounds:
- NADH (MNXM10; chebi:57945), C21H27N7O14P2, charge -2, SMILES NC(=O)C1=CN([C@@H]2O[C@H](COP(=O)([O-])OP(=O)([O-])OC[C@H]3O[C@@H](N4C=NC5=C4N=CN=C5N)[C@H](O)[C@@H]3O)[C@@H](O)[C@H]2O)C=CC1
- O2 (MNXM735438; chebi:15379), O2, charge 0, SMILES O=O
- 4beta-formyl-4alpha-methyl-5alpha-cholesta-8-en-3beta-ol (MNXM819209; metacycM:CPD-21735), C29H48O2, charge 0, SMILES CC(C)CCC[C@@H](C)[C@H]1CC[C@H]2C3=C(CC[C@]12C)[C@@]1(C)CC[C@H](O)[C@](C)(C=O)[C@@H]1CC3
- 4beta-carboxy-4alpha-methyl-5alpha-cholesta-8-en-3beta-ol (MNXM819210; metacycM:CPD-21736), C29H47O3, charge -1, SMILES CC(C)CCC[C@@H](C)[C@H]1CC[C@H]2C3=C(CC[C@]12C)[C@@]1(C)CC[C@H](O)[C@](C)(C(=O)[O-])[C@@H]1CC3
- NAD(+) (MNXM8; chebi:57540), C21H26N7O14P2, charge -1, SMILES NC(=O)C1=CC=C[N+]([C@@H]2O[C@H](COP(=O)([O-])OP(=O)([O-])OC[C@H]3O[C@@H](N4C=NC5=C4N=CN=C5N)[C@H](O)[C@@H]3O)[C@@H](O)[C@H]2O)=C1
- H2O (WATER; mnx:WATER), H2O, charge 0, SMILES [H]O[H]

The same reaction in each source database:
- MetaCyc RXN-20122: 4beta-formyl-4alpha-methyl-5alpha-cholesta-8-en-3beta-ol + NADH + dioxygen => 4beta-carboxy-4alpha-methyl-5alpha-cholesta-8-en-3beta-ol + NAD+ + H2O
